Reaction: L-arginine [side 1] + L-ornithine [side 1] = L-arginine [side 2] + L-ornithine [side 2]
Mass and charge balanced. Transport between compartments.
Compounds:
- L-arginine (MNXM739527; chebi:32682), C6H15N4O2, charge 1, SMILES NC(=[NH2+])NCCC[C@H]([NH3+])C(=O)[O-]
- L-ornithine (MNXM741175; chebi:46911), C5H13N2O2, charge 1, SMILES [NH3+]CCC[C@H]([NH3+])C(=O)[O-]

The same reaction in each source database:
- SABIO-RK: L-Arginine [inside] + L-Ornithine [inside] <=> L-Arginine [outside] + L-Ornithine [outside]

Names: 14787

Source identifiers: SABIO-RK 14787#1
MetaNetX MNXR172611
